Apoptosis extrinsic and intrinsic (mitochondrial) pathways
Apoptosis: Activation and Inhibition in Health and Disease. Sandra Georgina Solano-Gálvez, et al. Med Sci (Basel). 2018 Sep;6(3):54. PMC6163961, Figure 1

Apoptosis extrinsic and intrinsic (mitochondrial) pathways. Schematic representation of the extrinsic activation pathway and the mitochondrial intrinsic pathway. The extrinsic pathway can be activated through transmembrane death receptors (i.e., Fas, TRAIL, etc.) that detect extracellular stress signals or through dependence receptors (i.e. Uncoordinated 5 A-D (Unc5A-D), Deleted in Colorectal Cancer (DCC) which are activated when the correspondent ligand concentration is below a critical threshold; the intrinsic pathway is activated through intracellular stimuli, such as genotoxic damage, elevated calcium concentration or oxidative stress. The B-cell lymphoma 2 (Bcl-2) proteins participate in this pathway.

Automatic matches of the figure's words to Homo sapiens gene names (unchecked): DCC, FAS, FADD, PPA2, BID, BAX, BAD, CAD
